# RNA polymerase II complex, chromatin structure modifying

Organism: Homo sapiens
Source: CORUM
Cell line: HeLa cells
Purification: far western blotting; ion exchange chromatography
Reference: PMID 9710619

RNA polymerase II complex contains chromatin structure remodeling activity and histone acetyltransferase activity. Notably, the general transcription factors are absent from this complex.

Subunits (13):
- CCNC (cyclin C): Cyclin-C
- CDK8 (cyclin dependent kinase 8): Cyclin-dependent kinase 8
- CREBBP (CREB binding lysine acetyltransferase): CREB-binding protein
- ERCC3 (ERCC excision repair 3, TFIIH core complex helicase subunit): General transcription and DNA repair factor IIH helicase/translocase subunit XPB
- GTF2B (general transcription factor IIB): Transcription initiation factor IIB
- GTF2F1 (general transcription factor IIF subunit 1): General transcription factor IIF subunit 1
- GTF2H3 (general transcription factor IIH subunit 3): General transcription factor IIH subunit 3
- KAT2B (lysine acetyltransferase 2B): Histone acetyltransferase KAT2B
- MED21 (mediator complex subunit 21): Mediator of RNA polymerase II transcription subunit 21
- POLR2A (RNA polymerase II subunit A): DNA-directed RNA polymerase II subunit RPB1
- SMARCA2 (SWI/SNF related BAF chromatin remodeling complex subunit ATPase 2): Probable global transcription activator SNF2L2
- SMARCA4 (SWI/SNF related BAF chromatin remodeling complex subunit ATPase 4): Transcription activator BRG1
- SMARCB1 (SWI/SNF related BAF chromatin remodeling complex subunit B1): SWI/SNF-related matrix-associated actin-dependent regulator of chromatin subfamily B member 1

Functions: DNA binding; nucleus; DNA topological change; DNA-templated transcription
